A compound

Properties
  Formula: C10H6Cl8
  Exact mass: 405.7978
  Mol weight: 409.77

Classification
  Endocrine disrupting compounds > Pesticides and herbicides > Organochlorine pesticides
  Pesticides > Pesticides > Insecticides > Organochlorine insecticides

This compound is Chlordane.
KEGG compound C14176
Also called: 1,2,4,5,6,7,10,10-Octachloro-4,7,8,9-tetrahydro-4,7-methyleneindane

Cross-references
  CAS: 57-74-9
  PubChem: 7846988
  NIKKAJI: J4.407E
